Organism: Corynebacterium diphtheriae (strain ATCC 700971 / NCTC 13129 / Biotype gravis)

Sub-pathway: UMP from uracil
Step 1 of 1: Uracil phosphoribosyltransferase, gene upp (DIP0642), UniProt Q6NIX4, EC 2.4.2.9
  UMP + diphosphate = 5-phospho-alpha-D-ribose 1-diphosphate + uracil [RHEA:13017]
  Cofactors: Mg(2+)
  Regulation: Allosterically activated by GTP.
  Evidence for the pathway: by sequence model

Pathway: UMP biosynthesis via salvage pathway (pyrimidine metabolism) in Corynebacterium diphtheriae (strain ATCC 700971 / NCTC 13129 / Biotype gravis).
